Complement C1s subcomponent (gene C1S, UniProt Q0VCX1, BMDBP01303)

Organism: Bos taurus
Type: enzyme
EC: 3.4.21.42
General function: Involved in calcium ion binding
Specific function: C1s B chain is a serine protease that combines with C1q and C1r to form C1, the first component of the classical pathway of the complement system. C1r activates C1s so that it can, in turn, activate C2 and C4 (By similarity).

Pathways:
Classical Complement Pathway (SMP0120932); Complement Pathway (SMP0120927); Lectin-Induced Complement Pathway (SMP0120930)

Associated metabolites:
Calcium